Caption: Genetic organization of biotin biosynthetic genes and the proposed model for the M. catarrhalis biotin biosynthetic pathway. (A) The operon of the biotin biosynthetic genes is shown. The btsA gene is colored red and the bioC gene is colored blue. (B) Scheme of the proposed M. catarrhalis biotin synthetic pathway. FAS denotes the fatty acid synthesis cycle.
Paper: A Moraxella Virulence Factor Catalyzes an Essential Esterase Reaction of Biotin Biosynthesis. Qi Zeng, et al. Front Microbiol. 2020;11:148. PMC7026016, F1
Pathway figure: Genetic organization of biotin biosynthetic genes and the proposed model for the M
